Organism: Homo sapiens

Causal relations, from stimulus to outcome:
- SMAD3 (SMAD family member 3) is a component of SMAD3/SMAD4 (complex) [nuclear factor].
  Evidence (PMID 9843571; Homo sapiens): TGF-beta treatment initiates a kinase cascade that results in the phosphorylation of Smad3, followed by its heteromerization with Smad4 and subsequent translocation into the nucleus.
- SMAD2 (SMAD family member 2) is a component of SMAD2/SMAD4 (complex) [nuclear factor]; regulator modified by phosphorylation:Ser465;Ser467.
  Evidence (PMID 11274206; Homo sapiens): the receptor-regulated Smad, such as Smad2, forms a heterocomplex with the co-mediator Smad, Smad4
- TNF (Tumor necrosis factor) [extracellular] up-regulates the activity of TNFRSF1A [receptor] by binding.
  Evidence (PMID 14732063; Homo sapiens): Tumour necrosis factor (TNF) exerts two main effects: a beneficial one as an anti-infection, anti-tumour cytokine, and a detrimental one in the systemic inflammatory response syndrome (SIRS). Two receptors (TNF-R) mediate these effects. two distinct types of TNF-Rs have been identified and molecularly cloned: TNF-R55 (also referred to as TNFR1, p55 or CD120a) and TNF-R75 (also called TNFR2, p75 or CD120b)
  Evidence (PMID 17151142; Homo sapiens): TNF-α has two distinct plasma membrane receptors known as p55 and p75. These data indicate that myogenic activation of p38 requires TNF-alpha receptor-mediated signaling
- TNF [extracellular] up-regulates TNFRSF21 [receptor] by binding.
  Evidence (PMID 9714541; Homo sapiens, brain): We report the identification and initial characterization of dr6, a new member of the tnf receptor family possessing a cytoplasmic death domain.
- TNF [extracellular] up-regulates Demyelination (phenotype) (indirect).
  Evidence (PMID 24507514; Homo sapiens): TNF-a is the most comprehensively studied cytokine in both EAE and MS. Most TNF-a overexpressing transgenic animals showed spontaneous pathology, characterized by progressive demyelination and macrophage infiltration
- IFNG (Interferon gamma) [extracellular] up-regulates Inflammation (phenotype) (indirect).
  Evidence (PMID 18231581; Homo sapiens): Induction and over-production of proinflammatory cytokines and chemokines, such as IL-6, IL-8, TNF-a and INF-c, were considered to be main mediators in the pathogenesis of SARS
- IFNG [extracellular] up-regulates Demyelination (phenotype) (indirect).
  Evidence (PMID 24507514; Mus musculus, central nervous system): Beside its wellknown antiviral and proinflammatory action, overexpression of IFN-g in the CNS could participate in demyelination. Transgenic overexpression of IFN-g in the mouse by CNS oligodendrocytes led to chronic demyelination that may be severe
- IFNG [extracellular] up-regulates Immune_response (phenotype) (indirect).
  Evidence (PMID 32283152; Homo sapiens): High levels of expression of IL-1B, IFN-γ, IP-10, and monocyte chemoattractant protein 1 (MCP-1) have been detected in patients with COVID-19. These inflammatory cytokines may activate the T-helper type 1 (Th1) cell response. Th1 activation is a key event in the activation of specific immunity.
- IL1B (Interleukin-1 beta) [extracellular] up-regulates the activity of STAT3 (indirect).
  Evidence (PMID 32454942; Homo sapiens, helper T-lymphocyte): IL-1β, an inflammatory cytokine primarily expressed in activated macrophages, monocytes, and microglia, significantly contributes to MS development. IL-1β promotes differentiation of T cells into Th17 cells via the STAT3 pathway and thereby promotes and aggravates the inflammatory environment in the CNS
- IL1B [extracellular] up-regulates Immune_response (phenotype) (indirect).
  Evidence (PMID 32283152; Homo sapiens): High levels of expression of IL-1B, IFN-γ, IP-10, and monocyte chemoattractant protein 1 (MCP-1) have been detected in patients with COVID-19. These inflammatory cytokines may activate the T-helper type 1 (Th1) cell response. Th1 activation is a key event in the activation of specific immunity.
- IL4 (Interleukin-4) [extracellular] up-regulates the activity of IL4R [receptor] by binding.
  Evidence (PMID 18852293; Homo sapiens, macrophage): IL-4 signals through the type I (IL-4Ralpha/common gamma-chain [gammac]) and the type II (IL-4Ralpha/-13Ralpha1) IL-4 receptors, whereas IL-13 utilizes only the type II receptor.
- IL6 (Interleukin-6) [extracellular] up-regulates IL6R [receptor] by binding.
  Evidence (PMID 15895091; Homo sapiens): We show that the augmentation of the il6 signal by recombinant il6 receptors (ril6r) delivery allows the functional recovery of phagocytes in a peritonitis mouse model.
- IL6 [extracellular] up-regulates Inflammation (phenotype) (indirect).
  Evidence (PMID 18231581; Homo sapiens): Induction and over-production of proinflammatory cytokines and chemokines, such as IL-6, IL-8, TNF-a and INF-c, were considered to be main mediators in the pathogenesis of SARS
- INHBA (Inhibin beta A chain) [extracellular] up-regulates the activity of ACVR2A [receptor] by binding.
  Evidence (PMID 1646080; Homo sapiens): A protein of 494 amino acids comprising a ligand-binding extracellular domain, a single membrane-spanning domain, and an intracellular kinase domain with predicted serine/threonine specificity. 125I-activin A binds to transfected COS cells with an affinity of 180 pM and can be competed by activin A, activin B, and inhibin A, but not by transforming growth factor beta 1.
- INHBA [extracellular] up-regulates the activity of ACVR2B [receptor] by binding.
  Evidence (PMID 8622651; Homo sapiens): Activin binds directly to ActR-IIB, and this complex associates with ActR-IB, which does not bind ligand on its own. In the resulting complex, ActR-IB becomes hyperphosphorylated, and this requires the kinase activity of ActR-IIB.
- IL10 (Interleukin-10) [extracellular] up-regulates the activity of IL10RA [receptor] by binding.
  Evidence (PMID 26260587; Homo sapiens, macrophage): IL10 is a classic anti-inflammatory cytokine and its molecular signalling pathway has been well characterized in macrophages and T lymphocytes. Secreted IL10 cytokine binds to the IL10 receptor 1 (IL10R1) on membrane surfaces, and IL10R1 dimerizes with IL10R2 to exert its downstream effects.
- CD40 (Tumor necrosis factor receptor superfamily member 5) [extracellular] up-regulates the activity of TRAF2 by binding.
  Evidence (PMID 18635759; Homo sapiens, B-lymphocyte): Cd40, a tumor necrosis factor receptor (tnfr) family member, forms a complex containing adaptor molecules traf2 and traf3.
- CD40 [extracellular] up-regulates Inflammation (phenotype) (indirect).
  Evidence (PMID 19904719; Homo sapiens, T-lymphocyte, B-lymphocyte): Cd40 has been found to be essential in mediating a broad variety of immune and inflammatory responses including t cell-dependent immunoglobulin class switching, memory b cell development
- IL17A (Interleukin-17A) [extracellular] up-regulates the activity of IL17R complex (complex) by binding.
  Evidence (PMID 32024054; Homo sapiens, myofibroblast): Importantly, IL-17 was involved in increased collagen production in cardiac fibroblasts in response to HG, with both subunits of the IL-17RA and IL-17RC heterodimer complex being important to mediating this response.
- TGFb (protein family: TGFB1, TGFB3, TGFB2) [extracellular] up-regulates the activity of TGFBR2 [receptor] by binding.
  Evidence (PMID 22326956; Homo sapiens): TGF-beta signaling mediates a wide range of biological activities in development and disease. TGF-beta ligands signal through heterodimeric type I and type II receptors (TGF-beta receptor type I [TbetaRI, also known as ALK5 and TGFBR1] and TbetaRII) that are members of the serine/threonine kinase family.
- M1_polarization (phenotype) [extracellular] up-regulates IFNG [extracellular] (indirect).
  Evidence (PMID 32454942; Homo sapiens, macrophage): Macrophages and microglia show a high plasticity and have been arbitrarily classified into "M1" (proinflammatory) and "M2" (prorepair, anti-inflammatory) phenotypes depending on their activation state, although it is now widely accepted that this classification is hugely oversimplified, particularly for microglia, and only partially reflects the real situation. According to the M1/M2 model, M1 polarized cells are characterized by the release of proinflammatory mediators, such as TNF, IL-1β, and IFNγ
- M1_polarization (phenotype) [extracellular] up-regulates IL1B [extracellular] (indirect).
  Evidence (PMID 32454942; Homo sapiens, macrophage): Macrophages and microglia show a high plasticity and have been arbitrarily classified into "M1" (proinflammatory) and "M2" (prorepair, anti-inflammatory) phenotypes depending on their activation state, although it is now widely accepted that this classification is hugely oversimplified, particularly for microglia, and only partially reflects the real situation. According to the M1/M2 model, M1 polarized cells are characterized by the release of proinflammatory mediators, such as TNF, IL-1β, and IFNγ
- M1_polarization (phenotype) [extracellular] up-regulates TNF [extracellular] (indirect).
  Evidence (PMID 32454942; Homo sapiens, macrophage): Macrophages and microglia show a high plasticity and have been arbitrarily classified into "M1" (proinflammatory) and "M2" (prorepair, anti-inflammatory) phenotypes depending on their activation state, although it is now widely accepted that this classification is hugely oversimplified, particularly for microglia, and only partially reflects the real situation. According to the M1/M2 model, M1 polarized cells are characterized by the release of proinflammatory mediators, such as TNF, IL-1β, and IFNγ
- M2_polarization (phenotype) [extracellular] up-regulates IL4 [extracellular] (indirect).
  Evidence (PMID 32454942; Homo sapiens, macrophage): Macrophages and microglia show a high plasticity and have been arbitrarily classified into "M1" (proinflammatory) and "M2" (prorepair, anti-inflammatory) phenotypes depending on their activation state, although it is now widely accepted that this classification is hugely oversimplified, particularly for microglia, and only partially reflects the real situation. M2 polarized cells express a variety of anti-inflammatory mediators, such as IL-4, IL-10, and transforming growth factor-β (TGF-β), and contribute to immunoregulation
- M2_polarization (phenotype) [extracellular] up-regulates TGFb (protein family) [extracellular] (indirect).
  Evidence (PMID 32454942; Homo sapiens, macrophage): Macrophages and microglia show a high plasticity and have been arbitrarily classified into "M1" (proinflammatory) and "M2" (prorepair, anti-inflammatory) phenotypes depending on their activation state, although it is now widely accepted that this classification is hugely oversimplified, particularly for microglia, and only partially reflects the real situation. M2 polarized cells express a variety of anti-inflammatory mediators, such as IL-4, IL-10, and transforming growth factor-β (TGF-β), and contribute to immunoregulation
- M2_polarization (phenotype) [extracellular] up-regulates IL10 [extracellular] (indirect).
  Evidence (PMID 32454942; Homo sapiens, macrophage): Macrophages and microglia show a high plasticity and have been arbitrarily classified into "M1" (proinflammatory) and "M2" (prorepair, anti-inflammatory) phenotypes depending on their activation state, although it is now widely accepted that this classification is hugely oversimplified, particularly for microglia, and only partially reflects the real situation. M2 polarized cells express a variety of anti-inflammatory mediators, such as IL-4, IL-10, and transforming growth factor-β (TGF-β), and contribute to immunoregulation
- T_cell_activation (phenotype) [extracellular] up-regulates the quantity of IFNG [extracellular] (indirect).
  Evidence (PMID 32454942; Homo sapiens, helper T-lymphocyte): interferon gamma- (IFNγ-) and interleukin-17- (IL-17-) secreting CD4+ T cells are believed to be the pathogenic initiators of MS [22], and in MS patients, the increased production of either IFNγ or IL-17 is associated with pathology
- T_cell_activation (phenotype) [extracellular] up-regulates the quantity of IL17A [extracellular] (indirect).
  Evidence (PMID 32454942; Homo sapiens, helper T-lymphocyte): interferon gamma- (IFNγ-) and interleukin-17- (IL-17-) secreting CD4+ T cells are believed to be the pathogenic initiators of MS [22], and in MS patients, the increased production of either IFNγ or IL-17 is associated with pathology
- ROS (stimulus) [extracellular] up-regulates Demyelination (phenotype) (indirect).
  Evidence (PMID 32454942; Homo sapiens): Next to their interaction with adaptive immune cells, activated microglia can secrete cytotoxic cytokines and oxidative products, such as ROS and NO radicals in MS lesions thereby promoting oxidative stress and contributing to myelin destruction
- nitric oxide (small molecule) up-regulates M1_polarization (phenotype) [extracellular] (indirect).
  Evidence (PMID 24669294): While investigating the factors that regulate macrophage arginine metabolism, Mills and colleagues found that macrophages activated in mouse strains with Th1 and Th2 backgrounds differed qualitatively in their ability to respond to the classic stimuli IFN-γ or lipopolysaccharide (LPS) or both and defined an important metabolic difference in the pathway: M1 macrophages made the toxic nitric oxide (NO), whereas M2 macrophages made the trophic polyamines
- nitric oxide (small molecule) up-regulates NfKb-p65/p50 (complex) [nuclear factor].
  Evidence (PMID 20219869; Homo sapiens, skeletal muscle): Similarly, exposure of cells to oxidative stress, in particular, nitric oxide (NO) or peroxynitrite (ONOO), can activate NF-kB and cause its translocation.
- nitric oxide (small molecule) up-regulates Demyelination (phenotype) (indirect).
  Evidence (PMID 32454942; Homo sapiens): Next to their interaction with adaptive immune cells, activated microglia can secrete cytotoxic cytokines and oxidative products, such as ROS and NO radicals in MS lesions thereby promoting oxidative stress and contributing to myelin destruction
- TNFRSF21 (Tumor necrosis factor receptor superfamily member 21) [receptor] down-regulates ROS (stimulus) [extracellular] (indirect).
  Evidence (PMID 32454942; Homo sapiens): Further, data from our laboratories indicate that selective agonism of TNFR2 rescues neurons from oxidative stress-induced cell death [160] and excitotoxic cell death [161, 162]. Similarly, TNFR2 activation induces expression of antiapoptotic and detoxifying proteins and protects OPCs against oxidative stress.
- TNFRSF21 [receptor] down-regulates Demyelination (phenotype) (indirect).
  Evidence (PMID 32454942; Homo sapiens): Next to inhibition of sTNF/TNFR1 signaling, specific activation of TNFR2 may hold promise as a new MS therapy. Indeed, TNF promotes proliferation of oligodendrocyte progenitors and remyelination via TNFR2
- IL6R (Interleukin-6 receptor subunit alpha) [receptor] up-regulates IL6ST [receptor] by binding.
  Evidence (PMID 11238858; Homo sapiens, lymphoma cell): Part of the receptor for interleukin 6. Binds to il6 with low affinity, but does not transduce a signal. Signal activation necessitate an association with il6st. Activation may lead to the regulation of the immune response, acute-phase reactions and hematopoiesis.
- TNFRSF1A (Tumor necrosis factor receptor superfamily member 1A) [receptor] up-regulates TRAF2.
  Evidence (PMID 10795740; Homo sapiens): We found that TNF-R1-mediated IKK activation requires both RIP and TRAF2 proteins. Although TRAF2 or RIP can be independently recruited to the TNF-R1 complex, neither one of them alone is capable of transducing the TNF signal that leads to IKK activation
- IL4R (Interleukin-4 receptor subunit alpha) [receptor] up-regulates the activity of JAK1 by phosphorylation.
  Evidence (PMID 23124025; Homo sapiens, macrophage): Although the receptor-associated tyrosine kinases Jak2 and Tyk2 are activated after the recruitment of IL-13 to its receptor (containing IL-4R and IL-13R1), IL-4 stimulates Jak1 activation.
- ACVR2A (Activin receptor type-2A) [receptor] up-regulates ACVR1B [receptor] by phosphorylation.
  Evidence (PMID 12682303; Homo sapiens, HEK-293 cell): In this complex, the actrii??/Iib kinase phosphorylates alk4 within a glycine- and serine-rich region called the gs domain, and this phosphorylation event activates the alk4 kinase
- TGFBR2 (TGF-beta receptor type-2) [receptor] up-regulates the activity of TGFBR1 [receptor] by phosphorylation at Ser172 (SLDRPFIsEGTTLKD).
  Evidence (PMID 8576253; Homo sapiens): Recent studies have revealed that upon TGF-beta binding several serine and threonine residues in the GS domain of TGF-beta type I receptor (T beta R-I) are phosphorylated by TGF-beta type II receptor (T beta R-II) and that the phosphorylation of GS domain is essential for TGF-beta signalingThese observations indicate that serine 172 and threonine 176 of T beta R-I are dispensable for extracellular matrix protein production but essential to the growth inhibition by TGF-beta
- IL10RA (Interleukin-10 receptor subunit alpha) [receptor] up-regulates the activity of JAK1.
  Evidence (PMID 26260587; Homo sapiens, macrophage): IL10R2 recruits cytoplasmic protein Jak1 followed by phosphorylation of tyrosine at position 705 in the STAT3 (705Y-STAT3) molecule. Phosphorylated STAT3 forms a homodimer, which is then translocated to the nucleus to facilitate transcriptional regulation of target genes.
- ACVR2B (Activin receptor type-2B) [receptor] up-regulates the activity of ACVR1B [receptor] by phosphorylation at Thr206 (VQRTVARtIVLQEII).
  Evidence (PMID 8622651; Homo sapiens): Activin binds directly to ActR-IIB, and this complex associates with ActR-IB, which does not bind ligand on its own. In the resulting complex, ActR-IB becomes hyperphosphorylated, and this requires the kinase activity of ActR-IIB.
- STAT3 (Signal transducer and activator of transcription 3) up-regulates T_cell_activation (phenotype) [extracellular] (indirect).
  Evidence (PMID 32454942; Homo sapiens): IL-1β, an inflammatory cytokine primarily expressed in activated macrophages, monocytes, and microglia, significantly contributes to MS development. IL-1β promotes differentiation of T cells into Th17 cells via the STAT3 pathway and thereby promotes and aggravates the inflammatory environment in the CNS
- TRAF2 (TNF receptor-associated factor 2) up-regulates the activity of RIPK1 by ubiquitination at Lys377 (NEPSLQSkLQDEANY).
  Evidence (PMID 8702708; Homo sapiens, HEK-293 cell): Following binding to tradd, traf2 was thought to mediate non-degradative lys-63-linked polyubiquitination of rip1 via its ring e3 ligase domain. Rip1 is known to directly interact with traf2.
- IL17R complex (complex: IL17RC, IL17RA) up-regulates the activity of NfKb-p65/p50 (complex) [nuclear factor] (indirect).
  Evidence (PMID 8777726; Mus musculus, NIH-3T3 cell): 3T3 cells were preincubated with an IL-17Rspecific antiserum and then assayed for NF-KB activation by HVS13. Preincubation with the IL-1 7R antiserum dramatically decreased the NF-KB activity induced by HVSl3 as compared with cells preincubated with an irrelevant rat antiserum (Figure 5C). This result indicated that the engagement of the IL-17R by its ligands induced NF-KB activity.
- NfKb-p65/p50 (complex: NFKB1, RELA) [nuclear factor] up-regulates M1_polarization (phenotype) [extracellular] (indirect).
  Evidence (PMID 30060484; Homo sapiens): The bacterial endotoxin LPS is a known agonist of TLR2 that activates the expression of proinflammatory cytokines and the phosphorylation of MAPKs and NFκB [49]. In addition, the activation of the MAPK and NFκB signaling cascades drive inflammation and macrophage polarization.
- NfKb-p65/p50 (complex) [nuclear factor] up-regulates IL6 [extracellular] by transcriptional regulation (indirect).
  Evidence (PMID 20086235; Homo sapiens, macrophage): Both NF-κBs bind to a conserved DNA motif (80) that is found in numerous IL-1–responsive genes, in particular the ones encoding IκBα (81), IL-6 (82), IL-8 (18, 83,84), monocyte chemoattractant protein 1 (MCP1) (28), and cyclooxygenase 2 (COX2)
- NfKb-p65/p50 (complex) [nuclear factor] up-regulates Immune_response (phenotype) (indirect).
  Evidence (PMID 12692549; Homo sapiens): The transcription factors interferon regulatory factor 3 (IRF3) and NF-B are required for the expression of many genes involved in the innate immune response.
- NfKb-p65/p50 (complex) [nuclear factor] up-regulates Inflammation (phenotype) (indirect).
  Evidence (PMID 20457564; Homo sapiens): The nuclear factor NF-kappaB pathway has long been considered a prototypical proinflammatory signaling pathway, largely based on the role of NF-kappaB in the expression of proinflammatory genes including cytokines, chemokines, and adhesion molecules.
- ACVR1B (Activin receptor type-1B) [receptor] up-regulates the activity of SMAD3 by phosphorylation.
  Evidence (PMID 14517293; Mus musculus): ActRIIB, and then partners with a type I receptor, either activin receptor-like kinase 4 (ALK4 or ActRIB) or ALK5 (T²RI), to induce phosphorylation of Smad2/Smad3 and activate a TGF-²-like signaling pathway
- ACVR1B [receptor] up-regulates the activity of SMAD2 by phosphorylation.
  Evidence (PMID 14517293; Mus musculus): ActRIIB, and then partners with a type I receptor, either activin receptor-like kinase 4 (ALK4 or ActRIB) or ALK5 (T²RI), to induce phosphorylation of Smad2/Smad3 and activate a TGF-²-like signaling pathway
- TGFBR1 (TGF-beta receptor type-1) [receptor] up-regulates the activity of SMAD2 by phosphorylation at Ser465 (SPSVRCSsMS).
  Evidence (PMID 9346908; Chlorocebus aethiops, COS-1 cell): Recently, it was demonstrated that Smad2 interacts transiently with and is a direct substrate of the transforming growth factor-_ (TGF-_) type I receptor, T_RI. Phosphorylation sites on smad2 were localized to a carboxyl-terminal fragment containing three serine residues at positions 464, 465, and 467. In this report, we show that T_RI specifically phosphorylates Smad2 on serines 465 and 467.These results indicate that receptor-dependent phosphorylation of Smad2 on serines 465 and 467 is required in mammalian cells to permit association with Smad4 and to propagate TGF-_ signals.
- TGFBR1 [receptor] up-regulates the activity of SMAD3 by phosphorylation at Ser423 (SPSIRCSsVS).
  Evidence (PMID 19458083; Mus musculus, Mv1Lu cell, C2C12 cell): A major event leading to smad3 activation is the tgf-beta-induced, tbetari-mediated phosphorylation at two c-terminal serine residues, ser-423 and ser-425, which triggers dissociation of smad3 from its receptors to form a complex with smad4 and accumulate in the nucleus
- IL6ST (Interleukin-6 receptor subunit beta) [receptor] up-regulates JAK1.
  Evidence (PMID 23663276; Homo sapiens, muscle, skeletal muscle): Il-6 family members typically signal through the common gp130 receptor, with the janus kinase/signal transducer and activator of transcription (jak/stat) pathway being the major intracellular mediator of their effects.
- JAK1 (Tyrosine-protein kinase JAK1) up-regulates the activity of STAT3 by phosphorylation at Tyr705 (DPGSAAPyLKTKFIC).
  Evidence (PMID 19723038; Homo sapiens): The activation of stat-3 is regulated by phosphorylation of tyrosine 705 by receptor and nonreceptor protein tyrosine kinases. These include epidermal growth factor receptor (egfr) kinase, src, janus-activated kinases (jak), and extracellular signal-regulated kinase (erk).
- RIPK1 (Receptor-interacting serine/threonine-protein kinase 1) up-regulates the activity of IKK-complex (complex) by binding.
  Evidence (PMID 10795740; Mus musculus, fibroblast): We found that TNF-R1-mediated IKK activation requires both RIP and TRAF2 proteins. Although TRAF2 or RIP can be independently recruited to the TNF-R1 complex, neither one of them alone is capable of transducing the TNF signal that leads to IKK activation
- IKK-complex (complex: IKBKB, CHUK, IKBKG) destabilizes NFKBIA by phosphorylation at Ser36 (RHDSGLDsMKDEEYE).
  Evidence (PMID 9346241; Homo sapiens, HeLa cell): We described the purification of a 900 kda protein kinase complex, the ikb kinase (ikk), that phosphorylates ikbalfa and ikbbeta at the sites that mediate their ubiquitination and degradation
- NFKBIA (NF-kappa-B inhibitor alpha) down-regulates the activity of NfKb-p65/p50 (complex) [nuclear factor] by binding.
  Evidence (PMID 1340770; Homo sapiens): Nf-kappa b is an inducible transcription factor comprised of a 50-kd (p50) and a 65-kd (p65) subunit. Induction of nf-kappa b activity, which is a critical event in many signal transduction pathways, involves release from a cytoplasmic inhibitory protein, i kappa b, followed by translocation of the active transcription factor complex into the nucleus. we demonstrate by in vitro and in vivo methods that the recently cloned i kappa b/mad-3 interacts with both the p50 and p65 subunits of nf-kappa b
- SMAD2/SMAD4 (complex: SMAD4, SMAD2) [nuclear factor] up-regulates the activity of AP1 (complex) [nuclear factor] by binding.
  Evidence (PMID 22926518; Homo sapiens): The activated TGFβ type I receptor kinase propagates the signal within the cell through phosphorylation of the receptor-regulated (R-)Smad proteins Smad2 and Smad3 at their extreme carboxyl-terminal serine residues.1, 2 The activated R-Smads then form heteromeric complexes with the common-partner (Co-)Smad, Smad4, and accumulate in the nucleus, where they can bind DNA and regulate gene expression. The Smads control gene expression in a cell type-specific manner by interacting with other proteins, such as AP-1, AP-2 and Ets transcription factors and specific co-activators and co-repressors.
- SMAD3/SMAD4 (complex: SMAD3, SMAD4) [nuclear factor] up-regulates the activity of AP1 (complex) [nuclear factor] by binding.
  Evidence (PMID 22926518; Homo sapiens): The activated TGFβ type I receptor kinase propagates the signal within the cell through phosphorylation of the receptor-regulated (R-)Smad proteins Smad2 and Smad3 at their extreme carboxyl-terminal serine residues.1, 2 The activated R-Smads then form heteromeric complexes with the common-partner (Co-)Smad, Smad4, and accumulate in the nucleus, where they can bind DNA and regulate gene expression. The Smads control gene expression in a cell type-specific manner by interacting with other proteins, such as AP-1, AP-2 and Ets transcription factors and specific co-activators and co-repressors.
- AP1 (complex: FOS, JUN) [nuclear factor] up-regulates IL6 [extracellular] by transcriptional regulation (indirect).
  Evidence (PMID 20086235; Homo sapiens, macrophage): JNK phosphorylates proteins that are part of AP-1, in particular c-Jun and activating transcription factor 2 (ATF-2). With dominant-negative mutants, antisense RNA, inhibitors, and genetic ablation, it has been shown that JNK and c-Jun play a major role in IL-1–induced expression of genes encoding IL-6 and IL-8 and other IL-1–responsive genes
- AP1 (complex) [nuclear factor] up-regulates the activity of Immune_response (phenotype) (indirect).
  Evidence (PMID 21561061; Homo sapiens): AP-1 regulates transcription of many genes involved in viralpathogenesis, including pro-inflammatory and antiviral cytokineslike IL-6,33IL-8,34RANTES,35MCP-1,19interferons,9etc., thatare characteristic of an infection. SARS pathology is the result ofan exacerbated pro-inflammatory immune response by cytokinesin the lungs of patients and in infected animal models.

Genes: ACVR1B, ACVR2A, ACVR2B, CD40, CHUK, FOS, IFNG, IKBKB, IKBKG, IL10, IL10RA, IL17A, IL17RA, IL17RC, IL1B, IL4, IL4R, IL6, IL6R, IL6ST, INHBA, JAK1, JUN, NFKB1, NFKBIA, RELA, RIPK1, SMAD2, SMAD3, SMAD4, STAT3, TGFB1, TGFB2, TGFB3, TGFBR1, TGFBR2, TNF, TNFRSF1A, TNFRSF21, TRAF2

Pathway: Multiple sclerosis
SIGNOR pathway: SIGNOR-MSP